Source: MetaCyc pathway diagram

Processes:
1. UDP-N-acetyl-α-D-glucosamine => H2O + UDP-2-acetamido-2,6-dideoxy-α-D-xylo-hex-4-ulose
   catalysed by: PglF; PglD; UDP-N-acetylglucosamine 4,6-dehydratase; WbpM [plasma membrane]
2. glu + UDP-2-acetamido-2,6-dideoxy-α-D-xylo-hex-4-ulose <=> 2-oxoglutarate + UDP-2-acetamido-4-amino-2,4,6-trideoxy-α-D-galactose
   catalysed by: WcfR; UDP-4-amino-4,6-dideoxy-N-acetyl-β-L-altrosamine transaminase
3. di-trans,octa-cis-undecaprenyl phosphate + UDP-2-acetamido-4-amino-2,4,6-trideoxy-α-D-galactose => UMP + 2-acetamido-4-amino-2,4,6-trideoxy-α-D-galactosyl-diphospho-ditrans,octacis-undecaprenol
   catalysed by: WcfS [plasma membrane]; undecaprenyl-phosphate 2-acetamido-4-amino-2,4,6-trideoxy-α-D-galactose phosphotransferase

Pathway name: UDP-2-acetamido-4-amino-2,4,6-trideoxy-α-D-galactose biosynthesis

Identifier: PWY-7467
